Galactosylceramide biosynthesis: steps and enzymes across species

Class: Sphingolipid metabolism. Curated in 4 organisms.

Members:
- Fatty acid 2-hydroxylase (EC 1.14.18.-), 4 proteins: a 1,2-saturated fatty acid + 2 Fe(II)-[cytochrome b5] + O2 + 2 H(+) = a (R)-2-hydroxy fatty acid + 2 Fe(III)-[cytochrome b5] + H2O; hexadecanoate + 2 Fe(II)-[cytochrome b5] + O2 + 2 H(+) = (R)-2-hydroxyhexadecanoate + 2 Fe(III)-[cytochrome b5] + H2O; octadecanoate + 2 Fe(II)-[cytochrome b5] + O2 + 2 H(+) = (R)-2-hydroxyoctadecanoate + 2 Fe(III)-[cytochrome b5] + H2O; docosanoate + 2 Fe(II)-[cytochrome b5] + O2 + 2 H(+) = 2-hydroxydocosanoate + 2 Fe(III)-[cytochrome b5] + H2O; tetracosanoate + 2 Fe(II)-[cytochrome b5] + O2 + 2 H(+) = (R)-2-hydroxytetracosanoate + 2 Fe(III)-[cytochrome b5] + H2O
- 2-hydroxyacylsphingosine 1-beta-galactosyltransferase (EC 2.4.1.47), 3 proteins: an N-acylsphing-4-enine + UDP-alpha-D-galactose = a beta-D-galactosyl-(1<->1')-N-acylsphing-4-enine + UDP + H(+); N-(2-hydroxy-hexanoyl)-sphing-4-enine + UDP-alpha-D-galactose = N-(2-hydroxy-hexanoyl)-beta-D-galactosyl-sphing-4-enine + UDP + H(+); N-(2-hydroxy-hexanoyl)-sphinganine + UDP-alpha-D-galactose = N-(2-hydroxyhexanoyl)-beta-D-galactosylsphinganine + UDP + H(+); an N-acyl-sphingoid base + UDP-alpha-D-galactose = a beta-D-Gal-(1<->1')-ceramide + UDP + H(+)
